Regulon: ribonuclease E regulon
Organism: Escherichia coli K-12 MG1655
Source: RegulonDB 14.5
Regulator type: regulator
Targets: 1 genes (0 activated, 1 repressed, 0 both)
Sequences: binding site in capitals, flanks in lower case

Regulated transcription units and genes:
- rne: rne, ribonuclease E
    repressor, site cgatcatccaCGCAGCAATGGCGTAAGACGTattgatcttt at -281.0 from the first gene; strong evidence (binding of purified proteins). PMID 19320830
